Relations of Homo sapiens ZNF740 in Comparative Toxicogenomics Database, through Pathway Commons
This database curates links between chemicals and genes. Its gene-to-gene pairs are inferred by rule, often only because both genes are linked to the same chemical, so the cited papers may not show a direct effect.

ZNF740 has its expression controlled by NOG [PMID 27188386].
ZNF740 has its state changed by OGA.
ZNF740 is affected by FR900359 [PMID 37730182]; Lactic Acid [PMID 30851411]; Resveratrol [PMID 23557933]; bisphenol A [PMID 29275510, 30816183]; crocidolite asbestos [PMID 29523930]; dorsomorphin [PMID 27188386]; enzyme inhibitor [PMID 23301498]; leflunomide [PMID 28988120]; potassium dichromate [PMID 23718831]; sunitinib [PMID 31533062]; torcetrapib [PMID 23228038]; valproic acid [PMID 23179753, 24935251, 25979313, 26272509, 27188386, 28001369].